Target: ERCC1
Organism: Homo sapiens
Identifier: P07992
Protein name: DNA excision repair protein ERCC-1

Regulation collected from pathway and interaction resources:
XPA (DNA repair protein complementing XP-A cells) activates ERCC1 [BioGRID, DIP, HINT, HPRD, HuRI, IntAct, Lit-BM-17, SPIKE, Wang; PMID 18597777, 7891694, 16491090, 7876167, 8197174, 8972858, 11058119, 17948053, 19056823, 24036546, 33961781, 7598728, 9013642, 9653453, 25416956, 26186194]
RAD23B (Lysine-specific demethylase RAD23B) activates ERCC1 [SIGNOR; PMID 24086043]
Signalling regulators without a cited paper, each activates ERCC1: DDB2, EGF, ERCC2, ERCC3, ERCC5, GTF2H1, GTF2H2, GTF2H3, GTF2H4 [Wang]
FOSB+JUN complex induces transcription of ERCC1 [ExTRI, NTNU.Curated; PMID 10228559, 16426580]
FOSB+JUNB complex induces transcription of ERCC1 [ExTRI, NTNU.Curated; PMID 10228559, 16426580]
FOSB+JUND complex induces transcription of ERCC1 [ExTRI, NTNU.Curated; PMID 10228559, 16426580]
FOSL1+JUN complex induces transcription of ERCC1 [ExTRI, NTNU.Curated; PMID 10228559, 16426580]
FOSL1+JUNB complex induces transcription of ERCC1 [ExTRI, NTNU.Curated; PMID 10228559, 16426580]
FOSL1+JUND complex induces transcription of ERCC1 [ExTRI, NTNU.Curated; PMID 10228559, 16426580]
FOSL2+JUN complex induces transcription of ERCC1 [ExTRI, NTNU.Curated; PMID 10228559, 16426580]
FOSL2+JUNB complex induces transcription of ERCC1 [ExTRI, NTNU.Curated; PMID 10228559, 16426580]
FOSL2+JUND complex induces transcription of ERCC1 [ExTRI, NTNU.Curated; PMID 10228559, 16426580]
FOS+JUN complex induces transcription of ERCC1 [ExTRI, NTNU.Curated; PMID 10228559, 16426580]
FOS+JUNB complex induces transcription of ERCC1 [ExTRI, NTNU.Curated; PMID 10228559, 16426580]
FOS+JUND complex induces transcription of ERCC1 [ExTRI, NTNU.Curated; PMID 10228559, 16426580]
JUN complex induces transcription of ERCC1 [ExTRI, NTNU.Curated; PMID 10228559, 16426580]
JUN (Transcription factor Jun) induces transcription of ERCC1 [ENCODE-proximal, NTNU.Curated, ReMap, RegNetwork, TRED, DoRothEA confidence B; PMID 10228559, 16426580]
JUNB complex induces transcription of ERCC1 [ExTRI, NTNU.Curated; PMID 10228559, 16426580]
JUNB+JUND complex induces transcription of ERCC1 [ExTRI, NTNU.Curated; PMID 10228559, 16426580]
JUND complex induces transcription of ERCC1 [ExTRI, NTNU.Curated; PMID 10228559, 16426580]
JUN+JUNB complex induces transcription of ERCC1 [ExTRI, NTNU.Curated; PMID 10228559, 16426580]
JUN+JUND complex induces transcription of ERCC1 [ExTRI, NTNU.Curated; PMID 10228559, 16426580]
AR (Androgen receptor) regulates transcription of ERCC1 [HTRIdb; PMID 20610535]
CREBBP (Histone lysine acetyltransferase CREBBP) induces transcription of ERCC1 [IntAct; PMID 25314079]
E2F1 (Transcription factor E2F1) induces transcription of ERCC1 [PAZAR, TRRUST, DoRothEA confidence A; PMID 22159227]
E2F4 (Transcription factor E2F4) regulates transcription of ERCC1 [ARACNe-GTEx, HTRIdb, ReMap, DoRothEA confidence C; PMID 17531812]
FOS (Protein c-Fos) induces transcription of ERCC1 [ExTRI, PAZAR, RegNetwork, TRED, DoRothEA confidence A; PMID 10228559]
FOXP3 (Forkhead box protein P3) regulates transcription of ERCC1 [HTRIdb; PMID 20554955]
GATA1 (Erythroid transcription factor) induces transcription of ERCC1 [ExTRI, NTNU.Curated; PMID 17332341]
KAT5 (Histone acetyltransferase KAT5) induces transcription of ERCC1 [TRRUST; PMID 22159227]
MZF1 (Myeloid zinc finger 1) represses transcription of ERCC1 [ExTRI, GEREDB, NTNU.Curated; PMID 16426580]
hsa-miR-409-3p targets the mRNA of ERCC1 [miRTarBase; PMID 33014113]
hsa-miR-503 targets the mRNA of ERCC1 [ncRDeathDB; PMID 24398307]
hsa-miR-503-3p targets the mRNA of ERCC1 [ncRDeathDB; PMID 24398307]
Small molecules without a cited paper, each acts on ERCC1: 31703, 3385, 36314, 5426, 60750 [CancerDrugsDB]
Binding partners, no direction known: ERCC4 [BioGRID, DIP, HINT, HPRD, IntAct, Lit-BM-17, SPIKE, Wang; PMID 10413517, 11160918, 16076955, 19940136, 24412486, 8197175, 9722633, 16338413, 15932882, 17289582, 17912758, 21466675, 21875596, 23580445, 24036546, 24780295, 25538220, 25956741, 26085086, 26453996, 32111838, 33961781, 14706347, 26186194]; FANCG [Lit-BM-17, SPIKE; PMID 20518486]; SLX4 [HINT, IntAct, Lit-BM-17, SPIKE; PMID 19595721, 19596235, 19596236, 21240275, 22902628, 23093618, 25538220, 26186194]; UBL7 [HINT, HPRD, IntAct, SPIKE; PMID 25910212, 16189514, 25416956]; USP45 [HINT, Lit-BM-17; PMID 25538220, 30258100]

Intercellular roles and location: intracellular